MNXR122828: RXN-9450.c

Reaction: S-adenosyl-L-homocysteine + N-acetyl-N6,O-didemethylpuromycin + H(+) = N-acetyl-N6,N6,O-tridemethylpuromycin + S-adenosyl-L-methionine
Mass and charge balanced.

The same reaction in each source database:
- MetaCyc RXN-9450: S-adenosyl-L-methionine + N-acetyl-N6,N6,O-tridemethylpuromycin => H+ + N-acetyl-N6,O-didemethylpuromycin + S-adenosyl-L-homocysteine
- ModelSEED rxn25580 (RXN-9450.c): S-Adenosyl-L-methionine + N-acetyl-N6,N6,O-tridemethylpuromycin = S-Adenosyl-homocysteine + H+ + N-acetyl-N6,O-didemethylpuromycin
